Organism: Histophilus somni (strain 129Pt) (Haemophilus somnus)

Member: Bifunctional protein GlmU, gene glmU (HS_0333), UniProt Q0I1G0, EC 2.7.7.23, 2.3.1.157
  alpha-D-glucosamine 1-phosphate + acetyl-CoA = N-acetyl-alpha-D-glucosamine 1-phosphate + CoA + H(+) [RHEA:13725]
  N-acetyl-alpha-D-glucosamine 1-phosphate + UTP + H(+) = UDP-N-acetyl-alpha-D-glucosamine + diphosphate [RHEA:13509]
  Cofactors: Mg(2+)
  Location: Cytoplasm
  Evidence for the pathway: by sequence model
Member: Lipid-A-disaccharide synthase, gene lpxB (HS_1358), UniProt Q0I4M5, EC 2.4.1.182
  a lipid X + a UDP-2-N,3-O-bis[(3R)-3-hydroxyacyl]-alpha-D-glucosamine = a lipid A disaccharide + UDP + H(+) [RHEA:67828]
  Function: Condensation of UDP-2,3-diacylglucosamine and 2,3-diacylglucosamine-1-phosphate to form lipid A disaccharide, a precursor of lipid A, a phosphorylated glycolipid that anchors the lipopolysaccharide to the outer membrane of the cell.
  Evidence for the pathway: by sequence model
Member: UDP-3-O-acylglucosamine N-acyltransferase, gene lpxD (HS_0978), UniProt Q0I387, EC 2.3.1.191
  a UDP-3-O-[(3R)-3-hydroxyacyl]-alpha-D-glucosamine + a (3R)-hydroxyacyl-[ACP] = a UDP-2-N,3-O-bis[(3R)-3-hydroxyacyl]-alpha-D-glucosamine + holo-[ACP] + H(+) [RHEA:53836]
  Evidence for the pathway: by sequence model

Pathway: LPS lipid A biosynthesis (bacterial outer membrane biogenesis) in Histophilus somni (strain 129Pt) (Haemophilus somnus).
